Network analysis of differentially expressed genes in glioma cells exposed to exosomes
Hypoxia-derived exosomes induce putative altered pathways in biosynthesis and ion regulatory channels in glioblastoma cells. Rajshekhar A. Kore, et al. Biochem Biophys Rep. 2018 Jul;14:104-113. PMC5986551, Fig. 5

Network analysis of differentially expressed genes in glioma cells exposed to exosomes. Ingenuity pathway analysis based on RNA seq results for differentially expressed genes in U87MG cells treated with normoxic exosomes (A) and hypoxic exosomes (B) shows regulation of varying pathways depending on the exosome source. Genes brighter in color are elevated while the fainter ones are downregulated.

Automatic matches of the figure's words to Homo sapiens gene names (unchecked): CSF2, C1QTNF2, CDR1, CCL2, STON1, DRGX, CSF3, KCNJ3, IL1B, PAPPA2, KCNT2, CXCL8, MALAT1, XCL1
